Mcl1: innate immunity interactions
Curated in InnateDB. Organism: Mus musculus.

Mcl1 interacts with Tpt1 (physical association). anti bait coimmunoprecipitation, T cell, spleen, PMID 15870695